Reaction: dCDP + Glutaredoxin (oxidized) + H2O = CDP + Glutaredoxin (reduced)
Not balanced or not checked.
Compounds:
- dCDP (MNXM411; chebi:58593), C9H12N3O10P2, charge -3, SMILES NC1=NC(=O)N([C@H]2C[C@H](O)[C@@H](COP(=O)([O-])OP(=O)([O-])[O-])O2)C=C1
- Glutaredoxin (oxidized) (MNXM729075; biggM:grxox), C6H7NO2S2*2, charge 0, SMILES [*]C(=O)C1CSSCC([*])C(=O)N1
- H2O (WATER; mnx:WATER), H2O, charge 0, SMILES [H]O[H]
- CDP (named as in the source reaction)
- Glutaredoxin (reduced) (MNXM741333; biggM:grxrd), C6H9NO2S2*2, charge 0, SMILES [*]C(=O)C(CS)NC(=O)C([*])CS

The same reaction in each source database:
- SABIO-RK: H2O + Oxidized thioredoxin + dCDP = CDP + Reduced thioredoxin

Names: ribonucleoside-triphosphate reductase (thioredoxin)
EC numbers: 1.17.4.2 (ribonucleoside-triphosphate reductase (thioredoxin))
Source identifiers: SABIO-RK 240
MetaNetX MNXR132679
